# 20,21,21-Trifluoro-3-methoxy-19-nor-17alpha-pregna-1,3,5(10),20-tetraen-17-ol
KEGG compound C15340
Also called: 17-(Trifluorovinyl)-3-(methyl ether)-17beta-estradiol

Properties
- Formula: C21H25F3O2
- Exact mass: 366.1807
- Mol weight: 366.42

Cross-references
- PubChem: 17396337
- ChEBI: 79842
- NIKKAJI: J2.793.897C
